Organism: Homo sapiens
Source: UniProt tissue, tissue

Members (3):
- PLPP1, PRSS36, TOPORS

Category: Colon adenocarcinomas